MNXR201105: reaction in the MetaNetX namespace

Reaction: diphosphate + (E,R)-alpha-bisabolene = (2Z,6Z)-farnesyl diphosphate
Mass and charge balanced.

The same reaction in each source database:
- Rhea 68472: (2Z,6Z)-farnesyl diphosphate = (E)-alpha-bisabolene + diphosphate
